121 reactions in ModelSEED biochemistry, ordered through shared intermediates.

1. rxn04194 | R06321 | Cembrene => Geranylgeranyl diphosphate
2. rxn01488 | Geranylgeranyl-diphosphate diphosphate-lyase (cyclizing) | Geranylgeranyl diphosphate => PPi + Casbene | EC 4.2.3.8
3. rxn01490 | ent-Copalyl-diphosphate lyase | Geranylgeranyl diphosphate => Copalyl diphosphate | EC 5.5.1.13
4. rxn03452 | ent-Copalyl-diphosphate diphosphate-lyase | Copalyl diphosphate <=> PPi + ent-Kaurene | EC 4.2.3.19
5. rxn04145 | R06195 | ent-Kaurene => Aconitine
6. rxn02157 | (Gibberellin-1),2-oxoglutarate:oxygen oxidoreductase (2beta-hydroxylating) | O2 + 2-Oxoglutarate + Gibberellin 1 => CO2 + Succinate + Gibberellin A8 | EC  1.14.11.13, 1.14.11.13
7. rxn04218 | (gibberellin-1),2-oxoglutarate:oxygen oxidoreductase (2beta-hydroxylating) | Gibberellin A8 => 3 H+ + Gibberellin A8-catabolite | EC 1.14.11.13
8. rxn02158 | (Gibberellin-20),2-oxoglutarate:oxygen oxidoreductase (3beta-hydroxylating) | O2 + 2-Oxoglutarate + Gibberellin 20 => CO2 + Succinate + Gibberellin 1 | EC  1.14.11.15, 1.14.11.15
9. rxn02697 | (Gibberellin-44),2-oxoglutarate:oxygen oxidoreductase | O2 + 2-Oxoglutarate + Gibberellin A44 diacid => H2O + CO2 + Succinate + Gibberellin 19 | EC 1.14.11.12
10. rxn02698 | (gibberellin-44),2-oxoglutarate:oxygen oxidoreductase | Gibberellin 19 => CO2 + Gibberellin 20 | EC 1.14.11.12
11. rxn02699 | (gibberellin-1),2-oxoglutarate:oxygen oxidoreductase (2beta-hydroxylating) | O2 + 2-Oxoglutarate + Gibberellin 20 => CO2 + Succinate + Gibberellin A29 | EC 1.14.11.-, 1.14.11.13
12. rxn04217 | (gibberellin-1),2-oxoglutarate:oxygen oxidoreductase (2beta-hydroxylating) | Gibberellin A29 <=> 3 H+ + Gibberellin A29-catabolite | EC 1.14.11.13
13. rxn03453 | (gibberellin-44),2-oxoglutarate:oxygen oxidoreductase | O2 + 2-Oxoglutarate + Gibberellin A53 => CO2 + Succinate + Gibberellin A44 diacid | EC 1.14.11.-, 1.14.11.12
14. rxn04146 | R06196 | ent-Kaurene <=> Veatchine
15. rxn04165 | ent-kaur-16-ene,NADPH:oxygen oxidoreductase (hydroxylating) | NADPH + O2 + H+ + ent-Kaurene => H2O + NADP + Kaurenol | EC 1.14.13.78
16. rxn04166 | ent-Kaur-16-ene,NADPH:oxygen oxidoreductase (hydroxylating) | NADPH + O2 + H+ + Kaurenol => 2 H2O + NADP + Kaurenal | EC 1.14.13.78
17. rxn04167 | ent-Kaur-16-ene,NADPH:oxygen oxidoreductase (hydroxylating) | NADPH + O2 + Kaurenal => H2O + NADP + Kaurenic acid | EC 1.14.13.78
18. rxn04168 | ent-Kaur-16-en-19-oate,NADPH:oxygen oxidoreductase (hydroxylating) | NADPH + O2 + H+ + Kaurenic acid => H2O + NADP + (-)-Kaur-16-en-7beta-ol-19-oic acid | EC 1.14.13.79
19. rxn04169 | ent-Kaur-16-en-19-oate,NADPH:oxygen oxidoreductase (hydroxylating) | NADPH + O2 + H+ + (-)-Kaur-16-en-7beta-ol-19-oic acid => 2 H2O + NADP + Gibberellin A12 aldehyde | EC 1.14.13.79
20. rxn04171 | ent-Kaur-16-en-19-oate,NADPH:oxygen oxidoreductase (hydroxylating) | NADPH + O2 + Gibberellin A12 aldehyde => H2O + NADP + Gibberellin A12 | EC 1.14.13.79
21. rxn04195 | (gibberellin-44),2-oxoglutarate:oxygen oxidoreductase | O2 + 2-Oxoglutarate + Gibberellin A12 => CO2 + Succinate + Gibberellin A15 open lactone | EC 1.14.11.-, 1.14.11.12
22. rxn04196 | (gibberellin-44),2-oxoglutarate:oxygen oxidoreductase | O2 + 2-Oxoglutarate + Gibberellin A15 open lactone => H2O + CO2 + Succinate + Gibberellin A24 | EC 1.14.11.-, 1.14.11.12
23. rxn04199 | (gibberellin-44),2-oxoglutarate:oxygen oxidoreductase | Gibberellin A24 => CO2 + Gibberellin A9 | EC 1.14.11.12
24. rxn04205 | R06332 | Gibberellin A9 <=> Gibberellin 20
25. rxn04219 | R06346 | Gibberellin 20 <=> 2 H+ + Gibberellin A5 | EC 1.14.11.-
26. rxn04220 | R06347 | Gibberellin A5 => Gibberellin | EC 1.14.11.-
27. rxn04170 | ent-Kaur-16-en-19-oate,NADPH:oxygen oxidoreductase (hydroxylating) | NADPH + O2 + H+ + (-)-Kaur-16-en-7beta-ol-19-oic acid => H2O + NADP + 6beta,7beta-Dihydroxykaurenoic acid | EC 1.14.13.79
28. rxn04174 | ent-Copalyl-diphosphate diphosphate-lyase [ent-sandaracopimara-8(14),15-diene-forming] | Copalyl diphosphate => PPi + (+)-Sandaracopimaradiene | EC 4.2.3.18, 4.2.3.29
29. rxn04175 | Copalyl-diphosphate diphosphate-lyase (cyclizing) | Copalyl diphosphate => PPi + Abietadiene | EC 4.2.3.18
30. rxn04224 | Abietadiene,NADPH:oxygen oxidoreductase (18-hydroxylating) | Abietadiene => Abietol | EC 1.14.13.108
31. rxn04227 | Abietadienol,NADPH:oxygen oxidoreductase (18-hydroxylating) | Abietol => 2 H+ + Abietal | EC 1.14.13.109; dG'0 -6.6 +/- 0.5 kcal/mol (eQuilibrator)
32. rxn04230 | Abietadienal:NAD+ oxidoreductase | Abietal => Abietate | EC 1.2.1.74
33. rxn04176 | ent-Copalyl-diphosphate diphosphate-lyase [ent-abieta-8(14),12-diene-forming] | Copalyl diphosphate => PPi + Levopimaradiene | EC 4.2.3.-, 4.2.3.32
34. rxn04225 | R06352 | Levopimaradiene => Levopimarinol | EC 1.14.13.-
35. rxn04228 | R06355 | Levopimarinol => 2 H+ + Levopimarinal | EC 1.14.13.-; dG'0 -6.6 +/- 0.5 kcal/mol (eQuilibrator)
36. rxn04231 | R06358 | Levopimarinal => L-Pimaric acid
37. rxn04177 | ent-Copalyl-diphosphate diphosphate-lyase [ent-abieta-8(14),12-diene-forming] | Copalyl diphosphate => PPi + Neoabietadiene | EC 4.2.3.-, 4.2.3.32
38. rxn04226 | R06353 | Neoabietadiene => Neoabietol | EC 1.14.13.-
39. rxn04229 | R06356 | Neoabietol => 2 H+ + Neoabietal | EC 1.14.13.-; dG'0 -6.6 +/- 0.5 kcal/mol (eQuilibrator)
40. rxn04232 | R06359 | Neoabietal => Neoabietic acid
41. rxn04178 | ent-Copalyl-diphosphate diphosphate-lyase [ent-abieta-8(14),12-diene-forming] | Copalyl diphosphate => PPi + Palustradiene | EC 4.2.3.-, 4.2.3.32
42. rxn15973 | R09108 | Palustradiene => Palustradienol | EC 1.14.13.-
43. rxn15974 | R09109 | Palustradienol => 2 H+ + Palustradienal | EC 1.14.13.-; dG'0 -6.6 +/- 0.5 kcal/mol (eQuilibrator)
44. rxn15975 | R09110 | Palustradienal => NSC 148945
45. rxn04179 | Geranylgeranyl-diphosphate diphosphate-lyase (cyclizing, taxadiene forming) | Geranylgeranyl diphosphate => PPi + Taxa-4,11-diene | EC 4.2.3.17
46. rxn07097 | Taxa-4,11-diene,hydrogen-donor:oxygen oxidoreductase (5alpha-hydroxylating) | O2 + Taxa-4,11-diene + AH2 <=> H2O + Taxa-4(20),11(12)-dien-5alpha-ol + A | EC 1.14.99.37
47. rxn04180 | Acetyl-CoA:taxa-4(20),11-dien-5alpha-ol O-acetyltransferase | Acetyl-CoA + Taxa-4(20),11(12)-dien-5alpha-ol <=> CoA + Taxa-4(20),11(12)-dien-5alpha-yl acetate | EC 2.3.1.162; dG'0 1.7 +/- 0.6 kcal/mol (eQuilibrator)
48. rxn04182 | Taxa-4(20),11-dien-5alpha-yl acetate,NADPH:oxygen oxidoreductase (10beta-hydroxylating) | NADPH + O2 + H+ + Taxa-4(20),11(12)-dien-5alpha-yl acetate => H2O + NADP + 5alpha-Acetoxytaxa-4(20),11(12)-dien-10beta-ol | EC 1.14.13.76
49. rxn04192 | R06319 | 5alpha-Acetoxytaxa-4(20),11(12)-dien-10beta-ol => 10-Deacetyl-2-debenzoylbaccatin III
50. rxn04183 | Benzoyl-CoA:taxan-2alpha-ol O-benzoyltransferase | Benzoyl-CoA + 10-Deacetyl-2-debenzoylbaccatin III <=> CoA + 10-Deacetylbaccatin III | EC 2.3.1.166; dG'0 0.2 +/- 0.6 kcal/mol (eQuilibrator)
51. rxn04184 | Acetyl-CoA:taxan-10beta-ol O-transferase | Acetyl-CoA + 10-Deacetylbaccatin III <=> CoA + Baccatin III | EC 2.3.1.167; dG'0 1.7 +/- 0.6 kcal/mol (eQuilibrator)
52. rxn12021 | amino phenylpropanoyl-CoA:Baccatin III amino phenylpropanoyl-13-O-transferase | Baccatin III + beta-Phenylalanoyl-CoA <=> CoA + 3'-N-Debenzoyl-2'-deoxytaxol | EC 2.3.2.-; dG'0 -1.2 +/- 0.6 kcal/mol (eQuilibrator)
53. rxn12022 | 13-O-beta-Phenylalanoylbaccatin III 2'-hydroxylase | O2 + AH2 + 3'-N-Debenzoyl-2'-deoxytaxol <=> H2O + A + 3'-N-Debenzoyltaxol | EC 1.14.-.-
54. rxn12020 | benzoyl-CoA:3'-N-debenzoyltaxol 3'-N-benzoyltransferase | Benzoyl-CoA + 3'-N-Debenzoyltaxol <=> CoA + H+ + Paclitaxel | EC 2.3.1.-; dG'0 -6.6 +/- 0.5 kcal/mol (eQuilibrator)
55. rxn04181 | Taxa-4(20),11-dien-5alpha-ol,NADPH:oxygen oxidoreductase (13alpha-hyroxylating) | NADPH + O2 + H+ + Taxa-4(20),11(12)-dien-5alpha-ol => H2O + NADP + Taxa-4(20),11(12)-dien-5alpha,13alpha-diol | EC 1.14.13.77
56. rxn04191 | R06318 | Taxa-4(20),11(12)-dien-5alpha,13alpha-diol => 10-Deacetyl-2-debenzoylbaccatin III
57. rxn04185 | 9alpha-Copalyl-diphosphate lyase (decyclizing) | Geranylgeranyl diphosphate => syn-Copalyl diphosphate | EC 5.5.1.14
58. rxn15980 | 9alpha-Copalyl-diphosphate diphosphate-lyase (stemar-13-ene-forming) | syn-Copalyl diphosphate <=> PPi + Stemar-13-ene | EC 4.2.3.33
59. rxn04186 | 9alpha-Copalyl-diphosphate diphosphate-lyase (aphidicolan-16beta-ol-forming) | Aphidicolan-16beta-ol => syn-Copalyl diphosphate | EC 4.2.3.42
60. rxn15981 | 9alpha-Copalyl-diphosphate diphosphate-lyase [stemod-13(17)-ene-forming] | syn-Copalyl diphosphate <=> PPi + Stemod-13(17)-ene | EC 4.2.3.34
61. rxn16759 | stemod-13(17)-ene,NADPH:oxygen 19-oxidoreductase | 3 NADPH + 3 O2 + 2 H+ + Stemod-13(17)-ene => 4 H2O + 3 NADP + syn-Stemoden-19-oate | EC 1.14.13.144
62. rxn04189 | R06316 | Aphidicolan-16beta-ol => Aphidicolin
63. rxn04197 | R06324 | Gibberellin A14 => Gibberellin A37 open lactone
64. rxn04198 | R06325 | Gibberellin A37 open lactone <=> 2 H+ + Gibberellin A36
65. rxn04200 | R06327 | Gibberellin A36 => CO2 + Gibberellin A4
66. rxn04211 | (gibberellin-1),2-oxoglutarate:oxygen oxidoreductase (2beta-hydroxylating) | O2 + 2-Oxoglutarate + Gibberellin A4 => CO2 + Succinate + Gibberellin A34 | EC 1.14.11.-, 1.14.11.13
67. rxn04215 | (gibberellin-1),2-oxoglutarate:oxygen oxidoreductase (2beta-hydroxylating) | Gibberellin A34 => 3 H+ + Gibberellin A34-catabolite | EC 1.14.11.13
68. rxn04201 | R06328 | Gibberellin A12 aldehyde <=> Gibberellin A53 aldehyde
69. rxn04213 | R06340 | Gibberellin A53 aldehyde => Gibberellin A53
70. rxn04202 | R06329 | Gibberellin A12 <=> Gibberellin A53
71. rxn04203 | R06330 | Gibberellin A15 open lactone <=> Gibberellin A44 diacid
72. rxn04204 | R06331 | Gibberellin A24 <=> Gibberellin 19
73. rxn39424 | (gibberellin-19),2-oxoglutarate:oxygen oxidoreductase | 2 O2 + 2 2-Oxoglutarate + H+ + Gibberellin 19 => H2O + 3 CO2 + 2 Succinate + Gibberellin 20
74. rxn04206 | R06333 | Gibberellin A12 => Gibberellin A14
75. rxn04207 | R06334 | Gibberellin A15 open lactone => Gibberellin A37 open lactone
76. rxn04208 | R06335 | O2 + 2-Oxoglutarate + Gibberellin A24 => CO2 + Succinate + Gibberellin A36 | EC 1.14.11.-
77. rxn04209 | (gibberellin-20),2-oxoglutarate:oxygen oxidoreductase (3beta-hydroxylating) | O2 + 2-Oxoglutarate + Gibberellin A9 => CO2 + Succinate + Gibberellin A4 | EC 1.14.11.-, 1.14.11.15
78. rxn04468 | R06617 | Gibberellin A4 <=> 2 H+ + Gibberellin A7
79. rxn04469 | R06618 | Gibberellin A7 <=> Gibberellin
80. rxn04210 | (gibberellin-1),2-oxoglutarate:oxygen oxidoreductase (2beta-hydroxylating) | O2 + 2-Oxoglutarate + Gibberellin A9 => CO2 + Succinate + Gibberellin A51 | EC 1.14.11.-, 1.14.11.13
81. rxn04216 | (gibberellin-1),2-oxoglutarate:oxygen oxidoreductase (2beta-hydroxylating) | Gibberellin A51 <=> 3 H+ + Gibberellin A51-catabolite | EC 1.14.11.13
82. rxn04212 | R06339 | Gibberellin A14 aldehyde => Gibberellin A14
83. rxn04214 | R06341 | Gibberellin A12 aldehyde => Gibberellin A14 aldehyde
84. rxn04222 | R06349 | Gibberellin A9 <=> 2 H+ + 2,3-Dehydro-gibberellin A9 | EC 1.14.11.-
85. rxn04223 | R06350 | 2,3-Dehydro-gibberellin A9 => Gibberellin A7 | EC 1.14.11.-
86. rxn04470 | R06619 | Gibberellin A4 <=> Gibberellin 1
87. rxn14009 | Geranyl-diphosphate diphosphohydrolase | H2O + Geranylgeranyl diphosphate => PPi + Geranylgeraniol | EC 3.1.7.5
88. rxn15986 | Geranylgeraniol,NADPH:oxygen oxidoreductase (18-hydroxylating) | NADPH + O2 + H+ + Geranylgeraniol => H2O + NADP + Plaunotol | EC 1.14.13.110
89. rxn14153 | 3beta-hydroxy-9beta-pimara-7,15-diene-19,6beta-olide:NAD+ oxidoreductase | NAD + 3beta-Hydroxy-9beta-pimara-7,15-diene-19,6beta-olide <=> NADH + H+ + Momilactone A | EC 1.1.1.295
90. rxn14239 | 3beta-hydroxy-9beta-pimara-7,15-diene-19,6beta-olide:NADP+ oxidoreductase | NADP + 3beta-Hydroxy-9beta-pimara-7,15-diene-19,6beta-olide <=> NADPH + H+ + Momilactone A | EC 1.1.1.295
91. rxn15607 | (+)-Copalyl-diphosphate lyase (decyclizing) | Geranylgeranyl diphosphate => Copalyl diphosphate | EC 5.5.1.12
92. rxn15976 | Copalyl diphosphate-lyase (isopimara-7,15-diene-forming) | Copalyl diphosphate => PPi + Isopimara-7,15-diene | EC 4.2.3.44
93. rxn15977 | R09112 | Isopimara-7,15-diene => Isopimaradienol | EC 1.14.13.-
94. rxn15978 | R09113 | Isopimaradienol => 2 H+ + Isopimaradienal | EC 1.14.13.-; dG'0 -6.6 +/- 0.5 kcal/mol (eQuilibrator)
95. rxn15979 | R09114 | Isopimaradienal => Isopimaric acid
96. rxn15982 | 9alpha-Copalyl-diphosphate diphosphate-lyase (9beta-pimara-7,15-diene-forming) | syn-Copalyl diphosphate => PPi + 9beta-Pimara-7,15-diene | EC 4.2.3.35
97. rxn16706 | 9beta-pimara-7,15-diene,NADPH:oxygen 19-oxidoreductase | 3 NADPH + 3 O2 + 2 H+ + 9beta-Pimara-7,15-diene => 4 H2O + 3 NADP + 9beta-Pimara-7,15-dien-19-oate | EC 1.14.13.144
98. rxn15983 | R09118 | 9beta-Pimara-7,15-dien-19-oate <=> 3beta-Hydroxy-9beta-pimara-7,15-diene-19,6beta-olide
99. rxn15984 | ent-Copalyl-diphosphate diphosphate-lyase (ent-cassa-12,15-diene-forming) | Copalyl diphosphate => PPi + ent-Cassa-12,15-diene | EC 4.2.3.28
100. rxn16707 | ent-cassa-12,15-diene,NADPH:oxygen 11-oxidoreductase | NADPH + O2 + H+ + ent-Cassa-12,15-diene => H2O + NADP + ent-11beta-Hydroxycassa-12,15-diene | EC 1.14.13.145
101. rxn15985 | ent-Copalyl-diphosphate diphosphate-lyase [ent-pimara-8(14),15-diene-forming] | Copalyl diphosphate => PPi + ent-Pimara-8(14),15-diene | EC 4.2.3.30
102. rxn15987 | Geranylgeranyl diphosphate-lyase (fusicocca-2,10(14)-diene-forming) | Geranylgeranyl diphosphate => PPi + Fusicocca-2,10(14)-diene | EC 4.2.3.43
103. rxn16702 | ent-isokaurene,NADPH:oxygen oxidoreductase (hydroxylating) | NADPH + O2 + H+ + ent-Isokaurene => H2O + NADP + ent-2alpha-Hydroxyisokaurene | EC 1.14.13.143
104. rxn16708 | 10beta-hydroxytaxa-4(20),11-dien-5alpha-yl-acetate,NADPH:oxygen 14-oxidoreductase | NADPH + O2 + H+ + 5alpha-Acetoxytaxa-4(20),11(12)-dien-10beta-ol => H2O + NADP + 10beta,14beta-dihydroxytaxa-4(20),11-dien-5alpha-yl acetate | EC 1.14.13.-, 1.14.13.146
105. rxn39687 | unnamed reaction | 10beta,14beta-dihydroxytaxa-4(20),11-dien-5alpha-yl acetate => 10-Deacetyl-2-debenzoylbaccatin III
106. rxn16714 | geranylgeranyl-diphosphate diphosphohydrolase [(13E)-labda-7,13-dien-15-ol-forming] | H2O + Geranylgeranyl diphosphate => PPi + (13E)-Labda-7,13-dien-15-ol | EC 3.1.7.10
107. rxn16737 | 9alpha-copalyl-diphosphate diphosphate-lyase [(12E)-9alpha-labda-8(17),12,14-triene-forming] | syn-Copalyl diphosphate => PPi + (12E)-9alpha-Labda-8(17),12,14-triene | EC 4.2.3.99
108. rxn16741 | ent-copalyl-diphosphate diphosphate-lyase (cyclizing, ent-isokaurene-forming) | Copalyl diphosphate <=> PPi + ent-Isokaurene | EC 4.2.3.103
109. rxn20915 | (E,E)-geranyllinalool synthase | H2O + Geranylgeranyl diphosphate => PPi + (E,E)-geranyllinalool | EC 4.2.3.144
110. rxn25038 | RXN-8620.c | NADPH + O2 + H+ + (E,E)-geranyllinalool => 2 H2O + NADP + 4,8,12-trimethyl-1,3,7,11-tridecatetraene + 1-buten-3-one
111. rxn22126 | copal-8-ol diphosphate hydratase | H2O + Geranylgeranyl diphosphate => (13E)-8alpha-hydroxylabda-13-en-15-yl diphosphate | EC 4.2.1.133
112. rxn40098 | (13E)-8alpha-hydroxylabd-13-en-15-yl-diphosphate-lyase (sclareol forming) | H2O + (13E)-8alpha-hydroxylabda-13-en-15-yl diphosphate => PPi + Sclareol | EC 4.2.3.141
113. rxn23599 | miltiradiene synthase | Copalyl diphosphate => PPi + miltiradiene | EC 4.2.3.-, 4.2.3.131
114. rxn39682 | Copalyl-diphosphate diphosphate-lyase (cyclizing) | Copalyl diphosphate => PPi + Abietadiene | EC 4.2.3.18
115. rxn39688 | Abietadiene,NADPH:oxygen oxidoreductase (18-hydroxylating) | NADPH + O2 + H+ + Abietadiene => H2O + NADP + Abietol
116. rxn39689 | Abietadienol,NADPH:oxygen oxidoreductase (18-hydroxylating) | NADPH + O2 + H+ + Abietol => 2 H2O + NADP + Abietal
117. rxn39690 | Abietadienal:NAD+ oxidoreductase | H2O + NAD + Abietal => NADH + 2 H+ + Abietate | EC 1.2.1.74; dG'0 -8.6 +/- 0.4 kcal/mol (eQuilibrator)
118. rxn39683 | copalyl-diphosphate diphosphate-lyase [abieta-8(14),12-diene-forming] | Copalyl diphosphate => PPi + Levopimaradiene | EC 4.2.3.32
119. rxn39684 | ent-copalyl-diphosphate diphosphate-lyase [ent-abieta-8(14),12-diene-forming] | Copalyl diphosphate => PPi + Neoabietadiene | EC 4.2.3.132
120. rxn39685 | ent-Copalyl-diphosphate diphosphate-lyase [ent-abieta-8(14),12-diene-forming] | Copalyl diphosphate => PPi + Palustradiene
121. rxn39686 | 9alpha-Copalyl-diphosphate diphosphate-lyase (aphidicolan-16beta-ol-forming) | H2O + syn-Copalyl diphosphate <=> PPi + Aphidicolan-16beta-ol

The KEGG pathway above is Diterpenoid biosynthesis.